Organism: Escherichia coli K-12 MG1655
Source: RegulonDB 14.5
Location: 1854991-1861332, reverse strand
Promoter sequences: the transcription start is the capital letter

Genes in order:
1. ydjL (b1776): putative zinc-binding dehydrogenase YdjL
2. ydjK (b1775): putative transporter YdjK
3. ydjJ (b1774): putative zinc-binding dehydrogenase YdjJ
4. ydjI (b1773): L-glycero-L-galacto-octuluronate-1-phosphate aldolase
5. ydjH (b1772): L-glycero-L-galacto-octuluronate kinase
6. ydjG (b1771): NADH-dependent methylglyoxal reductase

Transcription units:
- ydjL, ydjK, ydjJ, ydjI, ydjH, ydjG. Weak evidence.

Operon: ydjLKJIHG
